Riboflavin biosynthesis in Thermotoga sp. (strain RQ2)

Class: Cofactor biosynthesis

Sub-pathway: riboflavin from 2-hydroxy-3-oxobutyl phosphate and 5-amino-6-(D-ribitylamino)uracil
Step 1 of 2: 6,7-dimethyl-8-ribityllumazine synthase, gene ribH (TRQ2_0996), UniProt B1LAJ8, EC 2.5.1.78
  (2S)-2-hydroxy-3-oxobutyl phosphate + 5-amino-6-(D-ribitylamino)uracil = 6,7-dimethyl-8-(1-D-ribityl)lumazine + phosphate + 2 H2O + H(+) [RHEA:26152]
  Evidence for the pathway: by sequence model
